Organism: Homo sapiens
Source: CollecTRI2
Regulator class: other regulator or complex
Content: signed links from curated resources and from text mining of abstracts (ExTRI2); counts in brackets are statements of an increase or a decrease

Activated targets (1):
- CCL5 (C-C motif chemokine ligand 5): GOA

Regulator: PLIN3 (perilipin 3)
